# Ganglioside GT1c (d18:1(4E))

SwissLipids class SLM:000489925.
Abbreviation: GT1c(d18:1(4E))
Synonyms: beta-D-galactosyl-(1->3)-N-acetyl-beta-D-galactosaminyl-(1->4)-[alpha-N-acetylneuraminosyl-(2->8)-alpha-N-acetylneuraminosyl-(2->8)-alpha-N-acetylneuraminosyl-(2->3)]-beta-D-galactosyl-(1->4)-beta-D-glucosyl-(1<->1')-ceramide | beta-D-galactosyl-(1->3)-N-acetyl-beta-D-galactosaminyl-(1->4)-[alpha-N-acetylneuraminosyl-(2->8)-alpha-N-acetylneuraminosyl-(2->8)-alpha-N-acetylneuraminosyl-(2->3)]-beta-D-galactosyl-(1->4)-beta-D-glucosyl-(1<->1')-N-acyl-sphing-4-enine | Ganglioside GT1c (d18:1(4E))
Parent class: Ganglioside GT1c
Formula: C78H127N5O47R
SMILES: [C@@]1(O[C@]([C@@H]([C@H](C1)O)NC(C)=O)([C@@H]([C@H](O[C@]2(O[C@]([C@@H]([C@H](C2)O)NC(C)=O)([C@@H]([C@@H](CO)O[C@]3(O[C@]([C@@H]([C@H](C3)O)NC(C)=O)([C@@H]([C@@H](CO)O)O)[H])C(=O)[O-])O)[H])C(=O)[O-])CO)O)[H])(C([O-])=O)O[C@H]4[C@H]([C@H](O[C@H]([C@@H]4O)O[C@@H]5[C@H](O[C@@H](OC[C@@H]([C@@H](/C=C/CCCCCCCCCCCCC)O)NC(=O)*)[C@@H]([C@H]5O)O)CO)CO)O[C@H]6[C@@H]([C@H]([C@@H](O)[C@H](O6)CO)O[C@H]7[C@@H]([C@@H](O)[C@H]([C@H](O7)CO)O)O)NC(C)=O
ChEBI: CHEBI:87789
Lipid structures in the class: 85
PMIDs: 7798936